Organism: Cricetulus griseus (Chinese hamster) (Cricetulus barabensis griseus)

Member: Galactosylgalactosylxylosylprotein 3-beta-glucuronosyltransferase 3, gene B3GAT3, UniProt Q9WU47, EC 2.4.1.135
  3-O-(beta-D-galactosyl-(1->3)-beta-D-galactosyl-(1->4)-beta-D-xylosyl)-L-seryl-[protein] + UDP-alpha-D-glucuronate = 3-O-(beta-D-GlcA-(1->3)-beta-D-Gal-(1->3)-beta-D-Gal-(1->4)-beta-D-Xyl)-L-seryl-[protein] + UDP + H(+) [RHEA:24168]
  Cofactors: Mn(2+)
  Location: Golgi apparatus membrane; Single-pass type II membrane protein. Golgi apparatus, cis-Golgi network
Member: Beta-1,4-galactosyltransferase 2, gene B4GALT2, UniProt Q80WN9, EC 2.4.1.-, 2.4.1.38, 2.4.1.22, 2.4.1.90
  D-glucose + UDP-alpha-D-galactose => lactose + UDP + H(+) [RHEA:12404]
  an N-acetyl-beta-D-glucosaminyl derivative + UDP-alpha-D-galactose => a beta-D-galactosyl-(1->4)-N-acetyl-beta-D-glucosaminyl derivative + UDP + H(+) [RHEA:22932]
  N-acetyl-D-glucosamine + UDP-alpha-D-galactose => beta-D-galactosyl-(1->4)-N-acetyl-D-glucosamine + UDP + H(+) [RHEA:17745]
  Cofactors: Mn(2+)
  Location: Golgi apparatus, Golgi stack membrane; Single-pass type II membrane protein
Member: Beta-1,4-galactosyltransferase 3, gene B4GALT3, UniProt Q80WN8, EC 2.4.1.-, 2.4.1.38, 2.4.1.90, 2.4.1.275
  an N-acetyl-beta-D-glucosaminyl derivative + UDP-alpha-D-galactose => a beta-D-galactosyl-(1->4)-N-acetyl-beta-D-glucosaminyl derivative + UDP + H(+) [RHEA:22932]
  N-acetyl-D-glucosamine + UDP-alpha-D-galactose => beta-D-galactosyl-(1->4)-N-acetyl-D-glucosamine + UDP + H(+) [RHEA:17745]
  a beta-D-GlcNAc-(1->3)-beta-D-Gal-(1->4)-beta-D-Glc-(1<->1)-Cer(d18:1(4E)) + UDP-alpha-D-galactose => a neolactoside nLc4Cer(d18:1(4E)) + UDP + H(+) [RHEA:31499]
  a beta-D-glucosylceramide + UDP-alpha-D-galactose => a beta-D-galactosyl-(1->4)-beta-D-glucosyl-(1<->1)-ceramide + UDP + H(+) [RHEA:62552]
  a neolactoside IV(3)-beta-GlcNAc-nLc4Cer + UDP-alpha-D-galactose => a neolactoside nLc6Cer + UDP + H(+) [RHEA:62548]
  Cofactors: Mn(2+)
  Location: Golgi apparatus, Golgi stack membrane; Single-pass type II membrane protein
  Function: Responsible for the synthesis of complex-type N-linked oligosaccharides in many glycoproteins as well as the carbohydrate moieties of glycolipids.
  Evidence for the pathway: by similarity
Member: Beta-1,4-galactosyltransferase 4, gene B4GALT4, UniProt Q80WN7, EC 2.4.1.-, 2.4.1.275, 2.4.1.90
  N-acetyl-D-glucosamine + UDP-alpha-D-galactose => beta-D-galactosyl-(1->4)-N-acetyl-D-glucosamine + UDP + H(+) [RHEA:17745]
  a beta-D-GlcNAc-(1->3)-beta-D-Gal-(1->4)-beta-D-Glc-(1<->1)-Cer(d18:1(4E)) + UDP-alpha-D-galactose => a neolactoside nLc4Cer(d18:1(4E)) + UDP + H(+) [RHEA:31499]
  3-O-{beta-D-galactosyl-(1->3)-[6-O-sulfo-N-acetyl-beta-D-glucosaminyl-(1->6)]-N-acetyl-alpha-D-galactosaminyl}-L-seryl-[protein] + UDP-alpha-D-galactose => 3-O-{beta-D-galactosyl-(1->3)-[beta-D-galactosyl-(1->4)-6-O-sulfo-N-acetyl-beta-D-glucosaminyl-(1->6)]-N-acetyl-alpha-D-galactosaminyl}-L-seryl-[protein] + UDP + H(+) [RHEA:67948]
  3-O-{beta-D-galactosyl-(1->3)-[6-O-sulfo-N-acetyl-beta-D-glucosaminyl-(1->6)]-N-acetyl-alpha-D-galactosaminyl}-L-threonyl-[protein] + UDP-alpha-D-galactose => 3-O-{beta-D-galactosyl-(1->3)-[beta-D-galactosyl-(1->4)-6-O-sulfo-N-acetyl-beta-D-glucosaminyl-(1->6)]-N-acetyl-alpha-D-galactosaminyl}-L-threonyl-[protein] + UDP + H(+) [RHEA:67872]
  an N(4)-{6-O-sulfo-beta-D-GlcNAc-(1->2)-alpha-D-Man-(1->3)-[beta-D-GlcNAc-(1->2)-alpha-D-Man-(1->6)]-beta-D-Man-(1->4)-beta-D-GlcNAc-(1->4)-beta-D-GlcNAc}-L--asparaginyl-[protein] + 2 UDP-alpha-D-galactose => an N(4)-{beta-D-Gal-(1->4)-6-O-sulfo-beta-D-GlcNAc-(1->2)-alpha-D-Man-(1->3)-[beta-D-Gal-(1->4)-beta-D-GlcNAc-(1->2)-alpha-D-Man-(1->6)]-beta-D-Man-(1->4)-beta-D-GlcNAc-(1->4)-beta-D-GlcNAc}-L-asparaginyl-[protein] + 2 UDP + 2 H(+) [RHEA:84279]
  Cofactors: Mn(2+)
  Location: Golgi apparatus membrane; Single-pass type II membrane protein. Secreted
  Evidence for the pathway: by similarity
Member: UDP-N-acetylglucosamine--dolichyl-phosphate N-acetylglucosaminephosphotransferase, gene DPAGT1, UniProt P24140, EC 2.7.8.15
  a di-trans,poly-cis-dolichyl phosphate + UDP-N-acetyl-alpha-D-glucosamine => an N-acetyl-alpha-D-glucosaminyl-diphospho-di-trans,poly-cis-dolichol + UMP [RHEA:13289] PMID:1700792, PMID:7772861
  Cofactors: Mg(2+)
  Regulation: Inhibited by natural nucleoside antibiotic tunicamycin, which acts as a structural analog and competitor of UDP-GlcNAc.
  Location: Endoplasmic reticulum membrane; Multi-pass membrane protein
  Function: UDP-N-acetylglucosamine--dolichyl-phosphate N-acetylglucosaminephosphotransferase that operates in the biosynthetic pathway of dolichol-linked oligosaccharides, the glycan precursors employed in protein asparagine (N)-glycosylation. The assembly of dolichol-linked oligosaccharides begins on the cytosolic side of the endoplasmic reticulum membrane and finishes in its lumen. The sequential addition of sugars to dolichol pyrophosphate produces dolichol-linked oligosaccharides containing fourteen sugars, including two GlcNAcs, nine mannoses and three glucoses. Once assembled, the oligosaccharide is transferred from the lipid to nascent proteins by oligosaccharyltransferases. Catalyzes the initial step of dolichol-linked oligosaccharide biosynthesis, transferring GlcNAc-1-P from cytosolic UDP-GlcNAc onto the carrier lipid dolichyl phosphate (P-dolichol), yielding GlcNAc-P-P-dolichol embedded in the cytoplasmic leaflet of the endoplasmic reticulum membrane.
  Evidence for the pathway: experimental (PMID:1700792, PMID:7772861)
Member: Dolichol-phosphate mannosyltransferase subunit 1, gene DPM1, UniProt Q9WU83, EC 2.4.1.83
  a di-trans,poly-cis-dolichyl phosphate + GDP-alpha-D-mannose = a di-trans,poly-cis-dolichyl beta-D-mannosyl phosphate + GDP [RHEA:21184]
  Cofactors: Mg(2+), Mn(2+), Ca(2+)
  Location: Endoplasmic reticulum
  Function: Transfers mannose from GDP-mannose to dolichol monophosphate to form dolichol phosphate mannose (Dol-P-Man) which is the mannosyl donor in pathways leading to N-glycosylation, glycosyl phosphatidylinositol membrane anchoring, and O-mannosylation of proteins; catalytic subunit of the dolichol-phosphate mannose (DPM) synthase complex.
  Evidence for the pathway: by similarity
Member: Dolichol phosphate-mannose biosynthesis regulatory protein, gene DPM2, UniProt Q9Z1P1
  Location: Endoplasmic reticulum membrane; Multi-pass membrane protein
  Function: Regulates the biosynthesis of dolichol phosphate-mannose. Regulatory subunit of the dolichol-phosphate mannose (DPM) synthase complex; essential for the ER localization and stable expression of DPM1. Part of the glycosylphosphatidylinositol-N-acetylglucosaminyltransferase (GPI-GnT) complex that catalyzes the transfer of N-acetylglucosamine from UDP-N-acetylglucosamine to phosphatidylinositol and participates in the first step of GPI biosynthesis. May act by regulating the GPI-GNT complex.
  Evidence for the pathway: by similarity
Member: Exostosin-1, gene EXT1, UniProt Q9JK82, EC 2.4.1.225
  3-O-{alpha-D-GlcNAc-[(1->4)-beta-D-GlcA-(1->4)-alpha-D-GlcNAc](n)-(1->4)-beta-D-GlcA-(1->3)-beta-D-Gal-(1->3)-beta-D-Gal-(1->4)-beta-D-Xyl}-L-seryl-[protein] + UDP-alpha-D-glucuronate => 3-O-{[(1->4)-beta-D-GlcA-(1->4)-alpha-D-GlcNAc](n+1)-(1->4)-beta-D-GlcA-(1->3)-beta-D-Gal-(1->3)-beta-D-Gal-(1->4)-beta-D-Xyl}-L-seryl-[protein] + UDP + H(+) [RHEA:20908]
  Location: Golgi apparatus membrane; Single-pass type II membrane protein. Golgi apparatus, cis-Golgi network membrane; Single-pass type II membrane protein. Endoplasmic reticulum membrane; Single-pass type II membrane protein
  Evidence for the pathway: by similarity
Member: 4-galactosyl-N-acetylglucosaminide 3-alpha-L-fucosyltransferase 9, gene FUT9, UniProt Q9JIG1, EC 2.4.1.152
  a beta-D-galactosyl-(1->4)-N-acetyl-beta-D-glucosaminyl derivative + GDP-beta-L-fucose => a beta-D-galactosyl-(1->4)-[alpha-L-fucosyl-(1->3)]-N-acetyl-beta-D-glucosaminyl derivative + GDP + H(+) [RHEA:14257]
  an alpha-Neu5Ac-(2->3)-beta-D-Gal-(1->4)-beta-D-GlcNAc-(1->3)-beta-D-Gal-(1->4)-beta-D-GlcNAc derivative + GDP-beta-L-fucose => an alpha-Neu5Ac-(2->3)-beta-D-Gal-(1->4)-beta-D-GlcNAc-(1->3)-beta-D-Gal-(1->4)-[alpha-L-Fuc-(1->3)]-beta-D-GlcNAc derivative + GDP + H(+) [RHEA:68044]
  alpha-N-glycoloylneuraminosyl-(2->3)-beta-D-galactosyl-(1->4)-N-acetyl-beta-D-glucosaminyl-(1->3)-beta-D-galactosyl-(1->4)-N-acetyl-beta-D-glucosaminyl-(1->3)-beta-D-galactosyl-(1->4)-beta-D-glucosyl-(1<->1')-ceramide + GDP-beta-L-fucose => alpha-N-glycoloylneuraminosyl-(2->3)-beta-D-galactosyl-(1->4)-N-acetyl-beta-D-glucosaminyl-(1->3)-beta-D-galactosyl-(1->4)-[alpha-L-fucosyl-(1->3)]-N-acetyl-beta-D-glucosaminyl-(1->3)-beta-D-galactosyl-(1->4)-beta-D-glucosyl-(1<->1')-ceramide + GDP + H(+) [RHEA:48388]
  alpha-D-galactosyl-(1->3)-beta-D-galactosyl-(1->4)-N-acetyl-beta-D-glucosaminyl-(1->3)-beta-D-galactosyl-(1->4)-beta-D-glucosyl-(1<->1')-ceramide + GDP-beta-L-fucose => a neolactoside IV(3)-alpha-Gal,III(3)-alpha-Fuc-nLc4Cer + GDP + H(+) [RHEA:48380]
  a neolactoside nLc4Cer + GDP-beta-L-fucose => a neolactoside III(3)-alpha-Fuc-nLc4Cer + GDP + H(+) [RHEA:48376]
  an N-acetyl-alpha-neuraminyl-(2->3)-beta-D-galactosyl-(1->4)-N-acetyl-beta-D-glucosaminyl derivative + GDP-beta-L-fucose => an alpha-Neu5Ac-(2->3)-beta-D-Gal-(1->4)-[alpha-L-Fuc-(1->3)]-beta-D-GlcNAc derivative + GDP + H(+) [RHEA:56076]
  beta-D-Gal-(1->4)-beta-D-GlcNAc-(1->3)-beta-D-Gal-(1->4)-D-Glc + GDP-beta-L-fucose => beta-D-Gal-(1->4)-[alpha-L-Fuc-(1->3)]-beta-D-GlcNAc-(1->3)-beta-D-Gal-(1->4)-D-Glc + GDP + H(+) [RHEA:77187]
  an alpha-L-Fuc-(1->2)-beta-D-Gal-(1->4)-beta-D-GlcNAc derivative + GDP-beta-L-fucose => an alpha-L-Fuc-(1->2)-beta-D-Gal-(1->4)-[alpha-L-Fuc-(1->3)]-beta-D-GlcNAc derivative + GDP + H(+) [RHEA:77191]
  Regulation: Activated by Mn2+.
  Location: Golgi apparatus, trans-Golgi network membrane; Single-pass type II membrane protein. Golgi apparatus membrane
  Evidence for the pathway: by similarity
Member: Alpha-1,6-mannosylglycoprotein 6-beta-N-acetylglucosaminyltransferase A, gene MGAT5, UniProt P97259, EC 2.4.1.155
  N(4)-{beta-D-GlcNAc-(1->2)-[beta-D-GlcNAc-(1->4)]-alpha-D-Man-(1->3)-[beta-D-GlcNAc-(1->2)-alpha-D-Man-(1->6)]-beta-D-Man-(1->4)-beta-D-GlcNAc-(1->4)-beta-D-GlcNAc}-L-asparaginyl-[protein] + UDP-N-acetyl-alpha-D-glucosamine = N(4)-{beta-D-GlcNAc-(1->2)-[beta-D-GlcNAc-(1->4)]-alpha-D-Man-(1->3)-[beta-D-GlcNAc-(1->2)-[beta-D-GlcNAc-(1->6)]-alpha-D-Man-(1->6)]-beta-D-Man-(1->4)-beta-D-GlcNAc-(1->4)-beta-D-GlcNAc}-L-asparaginyl-[protein] + UDP + H(+) [RHEA:16921] PMID:8910328
  Location: Golgi apparatus membrane; Single-pass type II membrane protein. [Secreted alpha-1,6-mannosylglycoprotein 6-beta-N-acetylglucosaminyltransferase A]: Secreted
  Function: Catalyzes the addition of N-acetylglucosamine (GlcNAc) in beta 1-6 linkage to the alpha-linked mannose of biantennary N-linked oligosaccharides (PubMed:8910328). Catalyzes an important step in the biosynthesis of branched, complex-type N-glycans, such as those found on EGFR, TGFR (TGF-beta receptor) and CDH2. Via its role in the biosynthesis of complex N-glycans, plays an important role in the activation of cellular signaling pathways, reorganization of the actin cytoskeleton, cell-cell adhesion and cell migration. MGAT5-dependent EGFR N-glycosylation enhances the interaction between EGFR and LGALS3 and thereby prevents rapid EGFR endocytosis and prolongs EGFR signaling. Required for efficient interaction between TGFB1 and its receptor. Enhances activation of intracellular signaling pathways by several types of growth factors, including FGF2, PDGF, IGF, TGFB1 and EGF. MGAT5-dependent CDH2 N-glycosylation inhibits CDH2-mediated homotypic cell-cell adhesion and contributes to the regulation of downstream signaling pathways. Promotes cell migration. Contributes to the regulation of the inflammatory response. MGAT5-dependent TCR N-glycosylation enhances the interaction between TCR and LGALS3, limits agonist-induced TCR clustering, and thereby dampens TCR-mediated responses to antigens. Required for normal leukocyte evasation and accumulation at sites of inflammation (By similarity). Inhibits attachment of monocytes to the vascular endothelium and subsequent monocyte diapedesis (By similarity).
  Function: [Secreted alpha-1,6-mannosylglycoprotein 6-beta-N-acetylglucosaminyltransferase A]: Promotes proliferation of umbilical vein endothelial cells and angiogenesis, at least in part by promoting the release of the growth factor FGF2 from the extracellular matrix.
  Evidence for the pathway: experimental (PMID:8910328)
Member: GDP-fucose protein O-fucosyltransferase 1, gene POFUT1, UniProt P83337, EC 2.4.1.221
  L-seryl-[protein] + GDP-beta-L-fucose => 3-O-(alpha-L-fucosyl)-L-seryl-[protein] + GDP + H(+) [RHEA:63644] PMID:8358148, PMID:9023546, PMID:9525914
  L-threonyl-[protein] + GDP-beta-L-fucose => 3-O-(alpha-L-fucosyl)-L-threonyl-[protein] + GDP + H(+) [RHEA:70491] PMID:8358148, PMID:9023546, PMID:9525914
  Regulation: Activated by manganese and, to a lesser extent, by other divalent metals such as cobalt and calcium. Inhibited by copper, ferric and zinc ions.
  Location: Endoplasmic reticulum
Member: CMP-N-acetylneuraminate-poly-alpha-2,8-sialyltransferase, gene ST8SIA4, UniProt Q64690, EC 2.4.3.-
  [N-acetyl-alpha-D-neuraminosyl-(2->8)](n) + CMP-N-acetyl-beta-neuraminate => [N-acetyl-alpha-D-neuraminosyl-(2->8)](n+1) + CMP + H(+) [RHEA:77367] PMID:9774483
  Location: Golgi apparatus membrane; Single-pass type II membrane protein. Secreted
  Function: Catalyzes the transfer of a sialic acid from a CMP-linked sialic acid donor onto a terminal alpha-2,3-, alpha-2,6-, or alpha-2,8-linked sialic acid of an N-linked glycan protein acceptor through alpha-2,8-linkages (Probable). Therefore, participates in polysialic acid synthesis on various sialylated N-acetyllactosaminyl oligosaccharides, including NCAM1 N-glycans, FETUB N-glycans and AHSG (PubMed:9774483). It is noteworthy that alpha-2,3-linked sialic acid is apparently a better acceptor than alpha-2,6-linked sialic acid (By similarity).
  Evidence for the pathway: experimental (PMID:9774483)

Pathway: protein glycosylation (protein modification) in Cricetulus griseus (Chinese hamster) (Cricetulus barabensis griseus).
